Organism: Homo sapiens

Regulation collected from pathway and interaction resources:
- PAK1 (Serine/threonine-protein kinase PAK 1) activates [this gene product] [Adhesome, HPRD, KEGG, PhosphoNetworks, PhosphoSite, REACH, SIGNOR, SPIKE, Sparser, Wang, iPTMnet, phosphoELM; PMID 12198493, 15024089, 18088087, 18201775, 18598695, 23246867, 24278701, 25472536, 26009991, 30568657]
- CDK1 (Cyclin-dependent kinase 1) acts on [this gene product] [HPRD, Kinexus, NetworKIN, PhosphoSite, RLIMS-P, Sparser, iPTMnet, phosphoELM; PMID 17408621, 17570479, 18669648, 25445790]
- FBLIM1 (Filamin-binding LIM protein 1) activates [this gene product] [Adhesome, BioGRID, HINT, HPRD, Lit-BM-17, SIGNOR, Wang; PMID 12679033, 24165133, 18829455, 33961781]
- PRKACA (cAMP-dependent protein kinase catalytic subunit alpha) activates [this gene product] [Adhesome, CA1, Cui2007, HPRD, Kinexus, PhosphoSite, SIGNOR, Wang, iPTMnet, phosphoELM; PMID 15228085, 207708, 15024089, 17564427]
- PRKCA (Protein kinase C alpha type) activates [this gene product] [Adhesome, HPRD, Sparser, Wang; PMID 12704190, 21807941, 24309511, 30348826]
- ASB2 (Ankyrin repeat and SOCS box protein 2) inhibits [this gene product] [BioGRID, HINT, SIGNOR; PMID 21750192, 24052262, 18799729]
- MAP3K3 (Mitogen-activated protein kinase kinase kinase 3) acts on [this gene product] [Lit-BM-17, PhosphoPoint, SPIKE; PMID 14743216, 25241761, 17145710]
- MAPK14 (Mitogen-activated protein kinase 14) acts on [this gene product] [HPRD, NetworKIN, PhosphoPoint, SPIKE; PMID 11390380, 17570479, 20936779]
- PPP3CA (Protein phosphatase 3 catalytic subunit alpha) inhibits [this gene product] [DEPOD, ELM, Kinexus, SIGNOR; PMID 16442073, 32645368, 15024089]
- RPS6KA3 (Ribosomal protein S6 kinase alpha-3) acts on [this gene product] [HPRD, NetworKIN, PhosphoPoint, PhosphoSite, phosphoELM; PMID 12198493, 15024089, 17570479]
- STK38L (Serine/threonine-protein kinase 38-like) activates [this gene product] [REACH, SIGNOR, Sparser; PMID 30568657, 33330471, 34207234]
- AKT1 (RAC-alpha serine/threonine-protein kinase) activates [this gene product] [Adhesome, NetworKIN, PhosphoSite, Wang, iPTMnet; PMID 15461588, 17570479]
- FYN (Tyrosine-protein kinase Fyn) acts on [this gene product] [Adhesome, DOMINO, NetworKIN, SPIKE; PMID 17474147, 17570479]
- IKBKB (Inhibitor of nuclear factor kappa-B kinase subunit beta) acts on [this gene product] [PhosphoPoint, SPIKE; PMID 14743216, 17145710]
- MAP3K1 (Mitogen-activated protein kinase kinase kinase 1) acts on [this gene product] [PhosphoPoint, SPIKE; PMID 14743216, 17145710]
- MAP3K7 (Mitogen-activated protein kinase kinase kinase 7) acts on [this gene product] [PhosphoPoint, PhosphoSite, SPIKE; PMID 14743216, 17145710]
- PRKACB (cAMP-dependent protein kinase catalytic subunit beta) acts on [this gene product] [NetworKIN, SPIKE; PMID 17570479, 15225631]
- RIPK3 (Receptor-interacting serine/threonine-protein kinase 3) acts on [this gene product] [PhosphoPoint, SPIKE; PMID 14743216, 17145710]
- ROR2 (Tyrosine-protein kinase transmembrane receptor ROR2) activates [this gene product] [SIGNOR, SPIKE; PMID 18667433, 20359892]
- RPS6KA1 (Ribosomal protein S6 kinase alpha-1) activates [this gene product] [HPRD, Kinexus, PhosphoPoint, PhosphoSite, SIGNOR, iPTMnet, phosphoELM; PMID 12198493, 15024089]
- RPS6KA2 (Ribosomal protein S6 kinase alpha-2) acts on [this gene product] [HPRD, PhosphoPoint, PhosphoSite, phosphoELM; PMID 12198493, 15024089]
- ATM (Serine-protein kinase ATM) acts on [this gene product] [SPIKE; PMID 17525332]
- CAMK2A (Calcium/calmodulin-dependent protein kinase type II subunit alpha) acts on [this gene product] [HPRD, KEGG, Kinexus, PhosphoPoint, PhosphoSite, iPTMnet, phosphoELM; PMID 11290523]
- CAMK2B (Calcium/calmodulin-dependent protein kinase type II subunit beta) acts on [this gene product] [PhosphoPoint, PhosphoSite; PMID 11290523]
- CAMK2D (Calcium/calmodulin-dependent protein kinase type II subunit delta) acts on [this gene product] [PhosphoPoint, PhosphoSite; PMID 11290523]
- CAMK2G (Calcium/calmodulin-dependent protein kinase type II subunit gamma) acts on [this gene product] [HPRD, HPRD-phos, PhosphoPoint, PhosphoSite, SIGNOR, iPTMnet, phosphoELM; PMID 11290523]
- CAPN1 (Calpain-1 catalytic subunit) inhibits [this gene product] [Adhesome, Wang; PMID 14506720]
- GP1BA+GP1BB+GP5+GP9 complex activates [this gene product] [SIGNOR; PMID 16293600]
- MAP2K4 (Dual specificity mitogen-activated protein kinase kinase 4) acts on [this gene product] [HPRD, KEGG, PhosphoPoint, Wang; PMID 9006895]
- MAS1 (Proto-oncogene Mas) activates [this gene product] [SIGNOR; PMID 26460884]
- PPP3CA+PPP3R1 complex inhibits [this gene product] [SIGNOR; PMID 16442073]
- PPP3CB (Serine/threonine-protein phosphatase 2B catalytic subunit beta isoform) inhibits [this gene product] [DEPOD, SIGNOR; PMID 16442073]
- PPP3CC (Serine/threonine-protein phosphatase 2B catalytic subunit gamma isoform) inhibits [this gene product] [DEPOD, SIGNOR; PMID 16442073]
- PPP3R1 (Calcineurin subunit B type 1) acts on [this gene product] [SIGNOR; PMID 16442073]
- TRIO (Triple functional domain protein) acts on [this gene product] [Adhesome, HPRD, Lit-BM-17, PhosphoPoint, Wang; PMID 11146652]
- Signalling regulators without a cited paper, each inhibits [this gene product]: CAPN2 [Wang]
- Signalling regulators without a cited paper, each acts on [this gene product]: CDK4, CDK6 [PhosphoSite]; RPS6KA4, RPS6KA5, RPS6KA6, RSKR [HPRD, PhosphoSite, phosphoELM]
- Signalling regulators without a cited paper, each activates [this gene product]: PRKCD, PRKCE, PRKCQ, PRKD1 [Wang]
- SP1 (Transcription factor Sp1) induces transcription of [this gene product] [ExTRI, NTNU.Curated, ReMap, DoRothEA confidence D; PMID 12324467, 16797880]
- CUX1 (Homeobox protein cut-like 1) induces transcription of [this gene product] [Pavlidis2021; PMID 19635798]
- CUX1 (Protein CASP) induces transcription of [this gene product] [Pavlidis2021; PMID 19635798]
- SREBF1 (Sterol regulatory element-binding protein 1) induces transcription of [this gene product] [NTNU.Curated; PMID 19292868]
- hsa-miR-200c targets the mRNA of [this gene product] [miRTarBase; PMID 31747409]
- Phosphorylation at Ser343 by PRKACA [KEA; PMID 17564427]
- Phosphorylation at Ser1084 by CDK1 [PhosphoSite, Sparser; PMID 25445790]
- Phosphorylation at Thr1286 by MAP3K7 [PhosphoSite]
- Phosphorylation at Ser1436 by CDK1 [HPRD, KEA, PhosphoSite, RLIMS-P; PMID 17408621]
- Phosphorylation at Ser1459 by CDK1 [PhosphoSite]; CDK4 [PhosphoSite]; CDK6 [PhosphoSite]
- Phosphorylation at Ser1533 by CDK1 [HPRD, KEA, PhosphoSite, phosphoELM; PMID 18669648]
- Phosphorylation at Ser1630 by CDK1 [HPRD, PhosphoSite, phosphoELM]
- Dephosphorylation at Ser2152 by PPP3CC [DEPOD, SIGNOR; PMID 16442073]; PPP3CB [DEPOD, SIGNOR; PMID 16442073]; PPP3CA [DEPOD, SIGNOR; PMID 16442073]; PPP3R1 [DEPOD, SIGNOR; PMID 16442073]
- Phosphorylation at Ser2152 by PAK1 [HPRD, KEA, PhosphoSite, REACH, SIGNOR, Sparser, phosphoELM; PMID 12198493, 15024089, 18088087, 18201775, 18598695, 23246867, 24278701, 25472536, 26009991, 30568657]; STK38L [REACH, SIGNOR, Sparser; PMID 30568657, 33330471, 34207234]; PPP3CA [KEA, SIGNOR; PMID 15024089, 16442073]; PRKACA [HPRD, KEA, PhosphoSite, SIGNOR, phosphoELM; PMID 15024089, 15228085]; RPS6KA1 [HPRD, KEA, PhosphoSite, SIGNOR, phosphoELM; PMID 12198493, 15024089]; RPS6KA3 [HPRD, KEA, PhosphoSite, phosphoELM; PMID 12198493, 15024089]; RPS6KA2 [HPRD, KEA, PhosphoSite, phosphoELM; PMID 12198493, 15024089]; PPP3CC [SIGNOR; PMID 16442073]; PPP3CB [SIGNOR; PMID 16442073]; PPP3R1 [SIGNOR; PMID 16442073]; CDK4 [PhosphoSite]; CDK6 [PhosphoSite]; AKT1 [PhosphoSite]; RPS6KA5 [HPRD, PhosphoSite, phosphoELM]; RPS6KA4 [HPRD, PhosphoSite, phosphoELM]; RPS6KA6 [HPRD, PhosphoSite, phosphoELM]; RSKR [HPRD, PhosphoSite, phosphoELM]
- Phosphorylation at Ser2292 by PAK1 [PhosphoSite]
- Phosphorylation at Thr2336 by PRKACA [KEA; PMID 17564427]
- Phosphorylation at Ser2370 by PAK1 [PhosphoSite]
- Phosphorylation at Ser2515 by CAMK2G [HPRD, KEA; PMID 11290523]
- Phosphorylation at Ser2523 by CAMK2G [HPRD, KEA, PhosphoSite, SIGNOR, phosphoELM; PMID 11290523]; CAMK2A [HPRD, KEA, PhosphoSite, phosphoELM; PMID 11290523]; CAMK2B [KEA; PMID 11290523]; CAMK2D [KEA; PMID 11290523]
- Phosphorylation at Ser2615 by PRKACA [KEA; PMID 17564427]
- Binding partners, no direction known: ABL1 [Adhesome, DOMINO, SPIKE; PMID 17474147]; ACTB [Adhesome, Wang; PMID 325564]; APC [SPIKE; PMID 20936779]; AR [CancerCellMap, Cui2007, DIP, HINT, HPRD, Lit-BM-17, NetPath, SPIKE, Wang; PMID 12682292, 11043577, 16713569]; ARHGAP24 [Adhesome, DIP, HINT, HPRD, IntAct, Lit-BM-17, SPIKE; PMID 16862148, 21926999, 17145710]; ARRB1 [HPRD, SPIKE; PMID 16611986]; ARRB2 [HPRD, SPIKE; PMID 16611986]; BRCA1 [SPIKE; PMID 16713569, 20305393, 22051193]; BRCA2 [HPRD, Lit-BM-17, SPIKE; PMID 11602572]; CAV1 [Adhesome, HPRD, Wang; PMID 10637311]; CCNB2 [IntAct, Lit-BM-17, SPIKE; PMID 17408621]; CEACAM1 [Adhesome, HPRD, Wang; PMID 16291724]; CFL1 [BioGRID, HINT; PMID 25451933, 26496610]; CFTR [HINT, InnateDB; PMID 17235394, 20351101, 29924966]; CRK [Adhesome, DOMINO, Lit-BM-17, SPIKE; PMID 17474147, 25241761]; [this gene product] [HINT, NetPath; PMID 16293600, 16455489, 17690686, 18829455, 19137608, 19773341, 19923718, 20351101, 21821884, 10617615]; FLNB [HPRD, Lit-BM-17, SPIKE; PMID 12393796, 26496610, 17145710]; GP1BA [BioGRID, HINT, HPRD, Lit-BM-17; PMID 11700320, 16293600, 25241761]; GRB2 [Adhesome, DOMINO, HINT, Lit-BM-17, SPIKE; PMID 17474147, 12577067, 21706016, 17145710]; HSP90AB1 [HINT, IntAct, Lit-BM-17, SPIKE; PMID 16263121, 26496610, 25241761, 17145710]; HSPB7 [HINT, IntAct; PMID 33961781, 25416956, 32296183]; INPPL1 [Adhesome, Wang; PMID 15557176]; ITGA2B [DIP, HINT, IntAct, Wang; PMID 25849143, 36867840]; ITGB1 [Adhesome, HINT, HPRD, IntAct, Lit-BM-17, SPIKE, Wang; PMID 11781567, 11807098, 15225631, 17690686, 18177638, 9722563]; ITGB2 [HINT, Wang; PMID 18550856]; ITGB3 [Adhesome, DIP, HINT, IntAct, Wang; PMID 11807098, 25849143]; ITGB4 [Adhesome, SPIKE, Wang; PMID 15225631]; ITGB5 [Adhesome, HPRD, Wang; PMID 16355270]; ITGB6 [Adhesome, Wang; PMID 11807098]; ITGB7 [Adhesome, DIP, HINT, HPRD, IntAct, Lit-BM-17, SPIKE, Wang; PMID 11781567, 15225631, 17690686, 21926999, 16455489]
- Binding partners, no direction known: KCNJ2 [HPRD, SPIKE; PMID 12923176, 17145710]; LMNA [HPRD, Lit-BM-17; PMID 16248985, 22412018]; NPHP1 [HPRD, Lit-BM-17, SPIKE; PMID 12006559, 16713569]; NRP1 [Adhesome, Lit-BM-17; PMID 24021649]; PIK3R1 [DOMINO, SPIKE; PMID 17474147]; PLCG1 [Adhesome, DOMINO, InnateDB, SPIKE; PMID 17474147]; PSEN1 [HPRD, Lit-BM-17, SPIKE; PMID 9437013]; PSEN2 [HPRD, Lit-BM-17, SPIKE; PMID 9437013]; PTPN12 [Adhesome, Wang; PMID 16973606]; RAC1 [Adhesome, HPRD, Wang; PMID 10051605, 11146652]; RHOA [Adhesome, HPRD; PMID 10051605]; ROCK1 [Adhesome, Wang; PMID 12589795]; SH2B3 [HPRD, Lit-BM-17; PMID 11163396]; SMAD3 [HPRD, SPIKE; PMID 15231748]; SVIL [HINT, HPRD; PMID 20309963, 26496610]; TJP1 [DOMINO, SPIKE; PMID 16944923, 17145710]; TLR10 [HPRD, InnateDB; PMID 16482509]; TTN [HPRD, SPIKE; PMID 16902413]; VHL [HINT, HPRD, Lit-BM-17; PMID 12169691, 8674032]

Intercellular roles and location: adhesion, cell adhesion, ecm, extracellular, intracellular, intracellular intercellular related, plasma membrane, transmembrane
SIGNOR pathways: COVID-19 Causal Network; SARS-CoV ATTACHMENT AND ENTRY
NetPath pathways: Androgen receptor (AR); Prolactin; Tumor necrosis factor (TNF) alpha
SignaLink pathways: JAK/STAT; Receptor tyrosine kinase

Target: FLNA
Identifier: P21333
Protein name: Filamin-A